Category: Ataxia, Sensory
Organism: Homo sapiens
Source: DisGeNet, disease

Members (15):
- ABCB7, ARCN1, ATP7A, CACNA1A, CACNA2D2, CACNB4, CP, EGR3, GABRA1, GABRA4, HCN1, NPC1, SCN8A, SLC2A1, UROC1